Diltiazem
Pan troglodytes, Comparative Toxicogenomics Database, MeSH D004110

Interactions in context:
- Diltiazem inhibits the reaction [CYP3A4 protein results in increased oxidation of 7-benzyloxy-4-trifluoromethylcoumarin] (PMID 19299527)
